MYLK2: innate immunity interactions
Curated in InnateDB. Organism: Homo sapiens.

MYLK2 interacts with IKBKAP (physical association). anti tag coimmunoprecipitation, embryonic kidney cell line, PMID 18303054; affinity chromatography technology, PMID 18303054
NDUFAF1 physically interacts with MYLK2 (physical interaction). tandem affinity purification, kidney cell line, PMID 17344420